# FXYD domain-containing ion transport regulator 3 (gene FXYD3, UniProt Q14802, HMDBP08197, locus 19q13.12); also called Chloride conductance inducer protein Mat-8, Mammary tumor 8 kDa protein, Phospholemman-like

Organism: Homo sapiens
Location: Membrane; Single-pass type I membrane protein (Potential)
General function: Involved in ion channel activity
Specific function: Induces a hyperpolarization-activated chloride current when expressed in Xenopus oocytes. May be a modulator capable of activating endogenous oocyte channels
Domains: ATP1G1_PLM_MAT8 (PF02038)

## Associated metabolites
Chloride ion

## Gene Ontology
Component: cell part; membrane
Function: ion channel activity; ion transmembrane transporter activity; substrate-specific transmembrane transporter activity; transmembrane transporter activity; transporter activity
Process: ion transport; transport; establishment of localization

## References
PMID 15489334, PMID 15057824, PMID 7836447